# 1.13.11.- Dioxygenases
Organism: Homo sapiens
Source: scConnect, family

Members (3):
- IDO1, IDO2, TDO2